KIAA1107
Signalling relations curated in SPIKE. Organism: Homo sapiens.

Upstream: ATM regulates (effect not stated) KIAA1107 by phosphorylation [Matsuoka 2007, PMID 17525332]
Interacts with: SNUPN (Y2H) [PMID 17145710]